Plscr1, phospholipid scramblase 1 (Rattus norvegicus)

Lipid-related gene in the LIPID MAPS Proteome Database (LMP012899). Gene ID 117540. UniProt P58195.

Map Location: 8q31
Summary: may act as a downstream mediator of immune response in IgE receptor signaling; may transport phospholipids in the plasma membrane [RGD, Feb 2006]
Cofactor: Name=Ca(2+); Xref=ChEBI:CHEBI:29108; Evidence= ;
Function: May mediate accelerated ATP-independent bidirectional transbilayer migration of phospholipids upon binding calcium ions that results in a loss of phospholipid asymmetry in the plasma membrane. May play a central role in the initiation of fibrin clot formation, in the activation of mast cells and in the recognition of apoptotic and injured cells by the reticuloendothelial system.
Function: May play a role in the antiviral response of interferon (IFN) by amplifying and enhancing the IFN response through increased expression of select subset of potent antiviral genes. May contribute to cytokine-regulated cell proliferation and differentiation (By similarity)
Ptm: Phosphorylated on tyrosine residues
Similarity: Belongs to the phospholipid scramblase family
Subcellular Location: Membrane ; Single-pass type II membrane protein. Membrane; Lipid-anchor ; Cytoplasmic side. Nucleus .
GO function: calcium ion binding (ISS); CD4 receptor binding (ISS); DNA binding (IEA); enzyme binding (IPI); epidermal growth factor receptor binding (ISS); phospholipid scramblase activity (ISS); RNA polymerase II core promoter proximal region sequence-specific DNA binding transcription factor activity involved in positive regulation of transcription (ISS); SH3 domain binding (ISS)
GO process: apoptotic process (ISS); defense response to virus (ISS); immune response (IMP); negative regulation of viral genome replication (ISS); phospholipid scrambling (IMP); phospholipid transport (TAS); positive regulation of DNA topoisomerase (ATP-hydrolyzing) activity (ISS); positive regulation of innate immune response (ISS); positive regulation of transcription from RNA polymerase II promoter (ISS); regulation of Fc receptor mediated stimulatory signaling pathway (IMP); regulation of mast cell activation (IMP)
GO component: cytosol (ISS); extracellular matrix (ISS); Golgi apparatus (ISS); integral component of plasma membrane (ISS); membrane raft (IDA); nucleolus (ISS); plasma membrane (IDA)
Domains: Scramblase